Compound: Tefluthrin
KEGG compound C10992

## Properties
  Formula: C17H14ClF7O2
  Exact mass: 418.0571
  Mol weight: 418.73

## Classification
  Pesticides > Pesticides > Insecticides > Pyrethroid insecticides

## Cross-references
  CAS: 79538-32-2
  PubChem: 13175
  NIKKAJI: J550.732D
